Pathway figure: Angiogenic effect of exosomes released by different MSCs after MI
Paper: Mechanisms and Optimization Strategies of Paracrine Exosomes from Mesenchymal Stem Cells in Ischemic Heart Disease. Xiaorong Yin, et al. Stem Cells Int. 2023;2023(NA). PMC10686715, F4
Automatic matches of the figure's words to Homo sapiens gene names (unchecked): HGF, MIR1246, TH, PRSS23, EFNA3, MSC

Caption: Angiogenic effect of exosomes released by different MSCs after MI. Exosomes derived from umbilical cord mesenchymal stem cells (UCMSCs), adipose-derived mesenchymal stem cells (ADMSCs), and bone marrow mesenchymal stem cells (BMMSCs) promote angiogenesis by increasing levels of hepatocyte growth factor (HGF), angiogenic fibroblast growth factor-β (FGF-β), and vascular endothelial growth factor (VEGF). Exosomes derived from adipose-derived mesenchymal stem cells (ADMSC-Exos) can upregulate the expression of the angiogenic genes Ang1 (also known as ANGPT1) and Flk1 (also known as KDR) and downregulate the expression of the antiangiogenic genes Vash1 and TSP1 (also known as THBS1). Human amniotic fluid exosomes derived from mesenchymal stem cells (MSC-Exos) promote angiogenesis by increasing the expression of HIF-1α and VEGF in fibrotic hearts. Exosomes derived from bone marrow mesenchymal stem cells (BMMSC-Exos) increase capillary density and blood flow in ischemic myocardial tissue by upregulating the MAPK and AKT/eNOS pathways. Extracellular vesicles (EVs) secreted by BMMSCs can promote the angiogenesis of infarcted hearts by regulating the miR-210-Efna3 pathway. MiR-132 mimics and miR-29b-3p loaded in BMMSC-Exos significantly promote neovasculature around the infarcted heart by regulating RASAI gene expression and A Disintegrin and Metalloproteinase with Thrombospondin Motifs 16 (ADAMTS16) expression, respectively. MiR-125a and miR-31 in ADMSC-Exos promote endothelial cell angiogenesis by inhibiting the expression of the angiogenic inhibitor delta-like 4 (DLL4) and activating the FIH1/HIF-1α pathways, respectively. MiR-543 in human MSC-Exos promotes the formation of cardiac microvascular endothelial cells by downregulating the expression of COL4A1. miR-1246 in exosomes derived from human umbilical cord mesenchymal stem cells (hUMSC-Exos) promotes angiogenesis by targeting the PRSS23/Snail/α-SMA axis
